One subsystem of iUMNK88_1353, a genome-scale metabolic model of Escherichia coli UMNK88: 22 reactions and 29 genes.

reaction | equation | compartment | EC | gene rule | PMID
Glucose-1-phosphatase | D-Glucose 1-phosphate + H2O → D-Glucose + Phosphate | periplasm | 3.1.3.10 | UMNK88_1157 | -
Enolase | D-Glycerate 2-phosphate ⇌ H2O + Phosphoenolpyruvate | cytosol | 4.2.1.11 | eno | -
Pyruvate kinase | ADP + H+ + Phosphoenolpyruvate → ATP + Pyruvate | cytosol | 2.7.1.40 | pyk or pyk | -
Phosphoenolpyruvate synthase | ATP + H2O + Pyruvate → AMP + 2 H+ + Phosphoenolpyruvate + Phosphate | cytosol | 2.7.9.2 | ppsA | -
Pyruvate dehydrogenase | CoA + NAD+ + Pyruvate → Acetyl-CoA + CO2 + NADH | cytosol | 1.8.1.4, 1.2.1.51, 1.2.4.1, 2.3.1.12 | aceE and aceF and lpdA | -
Phosphoglycerate mutase | D-Glycerate 2-phosphate ⇌ 3-Phospho-D-glycerate | cytosol | 5.4.2.1, 5.4.2.11, 5.4.2.12 | gpmI or UMNK88_5315 or UMNK88_793 | -
Phosphoglycerate kinase | 3-Phospho-D-glycerate + ATP ⇌ 3-Phospho-D-glyceroyl phosphate + ADP | cytosol | 2.7.2.3 | UMNK88_3622 | -
Glyceraldehyde-3-phosphate dehydrogenase | Glyceraldehyde 3-phosphate + NAD+ + Phosphate ⇌ 3-Phospho-D-glyceroyl phosphate + H+ + NADH | cytosol | 1.2.1.12, 1.2.1.59 | gap | -
Fructose 6-phosphate aldolase | D-Fructose 6-phosphate ⇌ Dihydroxyacetone + Glyceraldehyde 3-phosphate | cytosol | 4.1.2 | talC or talC | -
Fructose-bisphosphate aldolase | D-Fructose 1,6-bisphosphate ⇌ Dihydroxyacetone phosphate + Glyceraldehyde 3-phosphate | cytosol | 4.1.2.13 | UMNK88_2640 or UMNK88_2238 or fbaA | -
Triose-phosphate isomerase | Dihydroxyacetone phosphate ⇌ Glyceraldehyde 3-phosphate | cytosol | 5.3.1.1 | tpiA | -
Fructose-bisphosphatase | D-Fructose 1,6-bisphosphate + H2O → D-Fructose 6-phosphate + Phosphate | cytosol | 3.1.3.11 | glpX or UMNK88_5178 or glpX | -
Glucose-6-phosphate isomerase | D-Glucose 6-phosphate ⇌ D-Fructose 6-phosphate | cytosol | 5.3.1.9 | UMNK88_4877 | -
Phosphofructokinase | ATP + D-Fructose 6-phosphate → ADP + D-Fructose 1,6-bisphosphate + H+ | cytosol | 2.7.1.11 | pfkA or pfkB | -
Glucose-6-phosphate phosphatase | D-Glucose 6-phosphate + H2O → D-Glucose + Phosphate | cytosol | 3.1.3.9, 3.1.3.58 | UMNK88_862 | -
Hexokinase (D-glucose:ATP) | ATP + D-Glucose → ADP + D-Glucose 6-phosphate + H+ | cytosol | 2.7.1.1, 2.7.1.2 | glk | -
1,4-alpha-glucan branching enzyme (glycogen -> bglycogen) | Glycogen → Branching glycogen | cytosol | 2.4.1.18 | glgB | -
Glycogen phosphorylase | Branching glycogen + Phosphate → D-Glucose 1-phosphate | cytosol | 2.4.1.1 | glgP | -
Glucose-1-phosphate adenylyltransferase | ATP + D-Glucose 1-phosphate + H+ → ADPglucose + Diphosphate | cytosol | 2.7.7.27 | glgC | -
Glycogen synthase (ADPGlc) | ADPglucose → ADP + Glycogen + H+ | cytosol | 2.4.1.21 | glgA | -
Glycogen phosphorylase | Glycogen + Phosphate → D-Glucose 1-phosphate | cytosol | - | glgP | -
Glycogen debranching enzyme (bglycogen -> glycogen) | Branching glycogen → Glycogen | cytosol | 2.4.1.18 | glgX | -

Genes: talC, UMNK88_2640, UMNK88_2238, fbaA, glpX, UMNK88_5178, UMNK88_1157, gap, UMNK88_862, glgB, glgP, glgA, glgX, glgC, eno, glk, UMNK88_4877, UMNK88_3622, gpmI, UMNK88_5315, UMNK88_793, ppsA, pyk, aceE, aceF, lpdA, pfkA, pfkB, tpiA

Subsystem: Glycolysis/Gluconeogenesis